Organism: Shewanella oneidensis (strain ATCC 700550 / JCM 31522 / CIP 106686 / LMG 19005 / NCIMB 14063 / MR-1)

Member: S-adenosylmethionine:tRNA ribosyltransferase-isomerase, gene queA (SO_3114), UniProt Q8ECM2, EC 2.4.99.17
  7-aminomethyl-7-carbaguanosine(34) in tRNA + S-adenosyl-L-methionine = epoxyqueuosine(34) in tRNA + adenine + L-methionine + 2 H(+) [RHEA:32155]
  Location: Cytoplasm
  Function: Transfers and isomerizes the ribose moiety from AdoMet to the 7-aminomethyl group of 7-deazaguanine (preQ1-tRNA) to give epoxyqueuosine (oQ-tRNA).
  Evidence for the pathway: by sequence model
Member: NADPH-dependent 7-cyano-7-deazaguanine reductase, gene queF (SO_1608), UniProt Q8EGJ4, EC 1.7.1.13
  7-aminomethyl-7-carbaguanine + 2 NADP(+) = 7-cyano-7-carbaguanine + 2 NADPH + 3 H(+) [RHEA:13409]
  Location: Cytoplasm
  Function: Catalyzes the NADPH-dependent reduction of 7-cyano-7-deazaguanine (preQ0) to 7-aminomethyl-7-deazaguanine (preQ1).
  Evidence for the pathway: by sequence model
Member: Epoxyqueuosine reductase, gene queG (SO_3861), UniProt Q8EAN7, EC 1.17.99.6
  epoxyqueuosine(34) in tRNA + AH2 = queuosine(34) in tRNA + A + H2O [RHEA:32159]
  Cofactors: cob(II)alamin, [4Fe-4S] cluster
  Location: Cytoplasm
  Function: Catalyzes the conversion of epoxyqueuosine (oQ) to queuosine (Q), which is a hypermodified base found in the wobble positions of tRNA(Asp), tRNA(Asn), tRNA(His) and tRNA(Tyr).
  Evidence for the pathway: by sequence model
Member: Queuine tRNA-ribosyltransferase, gene tgt (SO_3113), UniProt Q8ECM3, EC 2.4.2.29
  7-aminomethyl-7-carbaguanine + guanosine(34) in tRNA = 7-aminomethyl-7-carbaguanosine(34) in tRNA + guanine [RHEA:24104]
  Cofactors: Zn(2+)
  Function: Catalyzes the base-exchange of a guanine (G) residue with the queuine precursor 7-aminomethyl-7-deazaguanine (PreQ1) at position 34 (anticodon wobble position) in tRNAs with GU(N) anticodons (tRNA-Asp, -Asn, -His and -Tyr). Catalysis occurs through a double-displacement mechanism. The nucleophile active site attacks the C1' of nucleotide 34 to detach the guanine base from the RNA, forming a covalent enzyme-RNA intermediate. The proton acceptor active site deprotonates the incoming PreQ1, allowing a nucleophilic attack on the C1' of the ribose to form the product. After dissociation, two additional enzymatic reactions on the tRNA convert PreQ1 to queuine (Q), resulting in the hypermodified nucleoside queuosine (7-(((4,5-cis-dihydroxy-2-cyclopenten-1-yl)amino)methyl)-7-deazaguanosine).
  Evidence for the pathway: by sequence model

Pathway: tRNA-queuosine biosynthesis (trna modification) in Shewanella oneidensis (strain ATCC 700550 / JCM 31522 / CIP 106686 / LMG 19005 / NCIMB 14063 / MR-1).
